HSP90-R2TP complex (yeast)

Organism: Plasmodium falciparum 3D7
Source: Malaria Parasite Metabolic Pathways (MPMP)

Category: Biochemistry > Post-translational - Chaperones and protein structure modifications

Proteins in the map:
- Hsp90: PF3D7_0708400 (heat shock protein 90); PF3D7_1443900 (heat shock protein 90, putative)
- PIH1D1: PF3D7_0931700 (PIH1 domain-containing protein, putative); PF3D7_1235000 (PIH1 domain-containing protein, putative)
- RuvB-like (EC 3.6.4.12): PF3D7_0809700 (RuvB-like helicase 1); PF3D7_1106000 (RuvB-like helicase 2); PF3D7_1362200 (RuvB-like helicase 3)
- Tah1: PF3D7_1434300 (Hsp70/Hsp90 organizing protein)
